Reaction: H(+) + campest-4-en-3-one + NADPH = NADP(+) + campesterol
Mass and charge balanced.

The same reaction in each source database:
- ModelSEED: NADP + Campesterol = NADPH + H+ + Campest-4-en-3-one

Names: RXN-4264.c.plantexp.NADP_NADPH; RXN-4264-(NADP); rxn1146_r; 3(or 17)beta-hydroxysteroid dehydrogenase
EC numbers: 1.1.1.51 (3(or 17)beta-hydroxysteroid dehydrogenase)
Source identifiers: ModelSEED rxn28282, ModelSEED rxn32293
MetaNetX MNXR178244
